EC 2.4.1.150: N-acetyllactosaminide beta-1,6-N-acetylglucosaminyltransferase

Other names: I-branching beta1,6-N-acetylglucosaminyltransferase; N-acetylglucosaminyltransferase
Class: Transferases (EC 2.-.-.-) > Glycosyltransferases (EC 2.4.-.-) > Hexosyltransferases (EC 2.4.1.-)
Reaction catalysed:
- a beta-D-Gal-(1->4)-beta-D-GlcNAc-(1->3)-beta-D-Gal-(1->4)-beta-D-GlcNAc derivative + UDP-N-acetyl-alpha-D-glucosamine = a beta-D-Gal-(1->4)-beta-D-GlcNAc-(1->3)-[beta-D-GlcNAc-(1->6)]-beta-D-Gal-(1->4)-N-acetyl-beta-D-GlcNAc derivative + UDP + H(+)
Rhea reactions: a beta-D-galactosyl-(1->4)-N-acetyl-beta-D-glucosaminyl derivative + UDP-N-acetyl-alpha-D-glucosamine = an N-acetyl-beta-D-glucosaminyl-(1->6)-beta-D-galactosyl-(1->4)-N-acetyl-beta-D-glucosaminyl derivative + UDP + H(+) (RHEA:17413); a beta-D-Gal-(1->4)-beta-D-GlcNAc-(1->3)-beta-D-Gal-(1->4)-beta-D-GlcNAc derivative + UDP-N-acetyl-alpha-D-glucosamine = a beta-D-Gal-(1->4)-beta-D-GlcNAc-(1->3)-[beta-D-GlcNAc-(1->6)]-beta-D-Gal-(1->4)-N-acetyl-beta-D-GlcNAc derivative + UDP + H(+) (RHEA:54820)
Comments:
- The enzyme acts on poly-N-acetyllactosamine [glycan chains of beta-D-galactosyl-(1->4)-N-acetyl-D-glucosamine units connected by beta(1,3) linkages] attached to proteins or lipids.
- It transfers a GlcNAc residue by beta(1,6) linkage to galactosyl residues close to non-reducing terminals, introducing a branching pattern known as I branching.
- Formerly EC 2.4.1.164.
Pathways recorded on its proteins:
- Protein modification; protein glycosylation (15)

Swiss-Prot proteins (15 in 13 organisms):
- Bos grunniens (Wild yak) (Bos mutus grunniens): GCNT3 (Q866Z5)
- Bos taurus (Bovine): GCNT3 (Q7YQE1)
- Bovine herpesvirus 4 (BoHV-4) (Movar virus): Bo17 (Q80RC7)
- Bovine herpesvirus 4 (strain DN-599) (BoHV-4) (Movar virus): Bo17 (Q99CW3)
- Bovine herpesvirus 4 (strain LVR140) (BoHV-4) (Movar virus): Bo17 (Q805R1)
- Bovine herpesvirus 4 (strain V. test) (BoHV-4) (Movar virus): Bo17 (Q9IZK2)
- Bubalus bubalis (Domestic water buffalo): GCNT3 (Q1M0V6)
- Homo sapiens (Human): GCNT2 (Q8N0V5), GCNT3 (O95395)
- Mus musculus (Mouse): Gcnt2 (P97402), Gcnt3 (Q5JCT0)
- Ovis aries (Sheep): GCNT3 (Q866Z6)
- Rattus norvegicus (Rat): Gcnt3 (Q8CH87)
- Syncerus caffer (African buffalo): GCNT3 (Q866Z4)
- Xenopus laevis (African clawed frog): gcnt3 (Q5U258)
